# SNF5 regulon

Organism: Candida albicans SC5314
Source: YEASTRACT+
Targets: 202 genes: 0 with DNA binding evidence, 202 with expression evidence, 0 with both
Sign: positive means that the factor raises the gene's expression

Microarray analysis - wt vs TF mutant (indirect evidence; PMID 22359502). Strain SC5314. Condition: Spider medium. Genes positively regulated (9):
AOX2, C7_04320W_A, MDR1, PGA58, QDR1, RHR2, SAP10, SAP6, SPR1

Microarray analysis - wt vs TF mutant (indirect evidence; PMID 22359502). Strain SC5314. Condition: Spider medium. Genes negatively regulated (15):
BCR1, C3_00170C_A, CR_01440C_A, ERG3, FLO8, GPD2, PGA15, PGA19, PGA44, PGA45, PGA57, PGA60, RBR2, RME1, TPO3

Microarray analysis - WT vs TF Deletion (indirect evidence; PMID 22359502). Strain DAY185. Condition: Grown from overnight YPD cultures and inoculated into 50 ml Spider medium at OD 0.2 for 8 hours at 37°C with 220-rpm agitation. Transcription factor gene deletion. Genes positively regulated (103):
ACE2, ADH1, ADH5, AGP2, ALS4, ASH1, C1_05160C_A, C1_08350C_A, C1_11270W_A, C1_11850W_A, CWP419, C1_12910W_A, C2_00750W_A, ZRT3, C2_07630C_A, C3_01540W_A, C4_01710C_A, C6_03370W_A, C6_04100W_A, C7_01510W_A, CAT1, CDR1, CHK1, CHS1, CHT2,
CHT3, CIT1, CRH11, CRZ2, CSA1, CSA2, CSH1, DAK2, DDR48, ECE1, ECM33, ECM331, ENA21, ENG1, ERG1, ERG11, FDH1, FGR23, FGR41, GAL1, GLK1, GNP1, HGT6, HSP104, HSP70,
HSP90, HTA2, HYR1, IFD6, IFE2, IHD1, KIP4, MAE1, NRG1, PDR16, PES1, PFK1, PFK2, PGA14, PGA23, PGA33, PGA34, PGA38, PGA4, PGA46, PGA49, PGA53, PGA54, PGA6, PGA7,
PHO89, PIL1, PIR1, PLB4.5, PLB5, PRA1, RBR1, RBT5, RHD3, RNR22, SAP5, SAP9, SCW11, SGA1, SNF5, SOD5, SUN41, TPK2, TYE7, UCF1, UGP1, UPC2, XYL2, YHB1, YWP1,
ZRT101, ZRT2, ZSF1

Microarray analysis - WT vs TF Deletion (indirect evidence; PMID 22359502). Strain DAY185. Condition: Grown from overnight YPD cultures and inoculated into 50 ml Spider medium at OD 0.2 for 8 hours at 37°C with 220-rpm agitation. Transcription factor gene deletion. Genes negatively regulated (75):
ALS6, ALS7, C1_08610C_A, C1_11320C_A, C2_00940W_A, C3_07350W_A, C4_00680W_A, C4_00860C_A, C4_03130W_A, C4_04250W_A, C5_00040C_A, C5_05210W_A, C6_00080C_A, C6_02200C_A, C6_04420W_A, CAP1, CDR2, CRZ1, GPI15, CSR1, DCW1, DFG5, ERG25, ERG6, EXG2,
FAV2, FBP1, GCN4, GPI1, GPI2, GSC1, GSL1, HGT12, HOG1, HYR4, IFF4, IFF6, IFF8, KGD1, KRE1, MET10, MID1, MKC1, PEP12, PGA1, PGA13, PGA17, PGA18, PGA25, PGA27,
PGA31, PGA41, PGA43, PGA56, PGA62, PIN3, RBD1, RBT1, RCT1, RFG1, SCW4, SOD4, SSR1, SYN8, TEC1, TOR1, TRR1, TUP1, UME6, UTR2, VPS17, YAK1, ZCF28, ZCF8, ZFU2

Systematic name: C3_04290C_A
Product: Snf5p
